Pyruvate (cpd00020) in ModelSEED biochemistry (part 2 of 2)

formula C3H3O3, charge -1, mass 87.0; SMILES CC(=O)C(=O)[O-]; InChIKey LCTONWCANYUPML-UHFFFAOYSA-M

Synonyms: 2-Oxopropanoate; 2-Oxopropanoic acid; 2-oxo-propionic acid; 2-oxopropanoate; 2-oxopropanoic acid; 2-oxopropanoic acid, ion(1-); BTS; Pyroracemic acid

KEGG C00022; MetaCyc PYRUVATE; ChEBI 15361; BiGG pyr

- 2 H+ + D-Lactate + Plastoquinone A <=> Pyruvate + plastoquinol A (rxn37593, EC 1.1.-.-)
- D-Lactate + Ubiquinone-8 <=> Pyruvate + ubiquinol(8) (rxn37594, EC 1.1.-.-)
- L-Alanine + 2-Oxo-5-methylthiopentanoic acid <=> Pyruvate + Homomethionine (rxn37768, EC 2.6.1.-)
- L-Lactate + VITAMIN_K_2 <=> Pyruvate + Menaquinol 8 (rxn38846)
- L-Lactate + Ubiquinone-8 <=> Pyruvate + ubiquinol(8) (rxn38847)
- H2O + O2 + L-Alanine => NH3 + Pyruvate + H2O2 (rxn38886, EC 1.4.3.2)
- L-Lactate + coenzyme-Q7 => Pyruvate + ubiquinol(7) (rxn38892)
- L-Lactate + Ubiquinone-9 => Pyruvate + ubiquinol(9) (rxn38893)
- L-Lactate + Ubidecarenone => Pyruvate + ubiquinol(10) (rxn38894)
- L-Lactate + Ubiquinone-6 <=> Pyruvate + QH2 (rxn38897)
- L-Alanine + (S)-Methylmalonate semialdehyde <=> Pyruvate + L-3-Amino-isobutyrate (rxn39449)
- (4S)-4-Hydroxy-2-oxoglutarate <=> Pyruvate + Glyoxalate (rxn40125, EC 4.1.3.42)
- O2 + 2-Oxoglutarate + (S)-(2,4-Dichlorophenoxy)propanoate => CO2 + Pyruvate + Succinate + 2,4-Dichlorophenol (rxn40274, EC 1.14.11.43)
- O2 + 2-Oxoglutarate + (S)-2-(4-Chloro-2-methylphenoxy)propanoate => CO2 + Pyruvate + Succinate + 4-Chloro-2-methylphenol (rxn40303, EC 1.14.11.43)
- O2 + 2-Oxoglutarate + Mecoprop-P => CO2 + Pyruvate + Succinate + 4-Chloro-2-methylphenol (rxn40310, EC 1.14.11.44)
- O2 + 2-Oxoglutarate + (R)-(2,4-Dichlorophenoxy)propanoate => CO2 + Pyruvate + Succinate + 2,4-Dichlorophenol (rxn40313)
- H2O + Chorismate => Pyruvate + (4R,5R)-4,5-Dihydroxycyclohexa-1(6),2-diene-1-carboxylate (rxn40341, EC 3.3.2.13)
- Chorismate => Pyruvate + 3-Hydroxybenzoate (rxn40351, EC 4.1.3.45)
- 2-Dehydro-3-deoxy-D-galactonate <=> Pyruvate + D-Glyceraldehyde (rxn40366)
- (3R)-Citramalyl-CoA <=> Pyruvate + Acetyl-CoA (rxn40417, EC 4.1.3.46)
- 2-dehydro-3,6-dideoxy-6-sulfo-D-gluconate <=> Pyruvate + (2S)-2-hydroxy-3-oxopropane 1-sulfonate (rxn40610, EC 4.1.2.58)
- GDP + H+ => Pyruvate + GTP (rxn40816, EC 2.7.1.40)
- H2O + 3-(Ethylthio)alanine <=> NH3 + Pyruvate + ethanethiol (rxn40895, EC 4.4.1.13)
- Donor-H2 + S-(hercyn-2-yl)-L-cysteine S-oxide <=> NH3 + Pyruvate + Ergothioneine + Acceptor (rxn40957, EC 4.4.1.36)
- H2O + 4-hydroxy-2-keto-5-methyl-6-oxo-3-hexenoate => Pyruvate + H+ + 3-Oxo-2-methylpropanoate (rxn41136, EC 3.7.1.-)
- Phosphate + AMP + 2 H+ => H2O + ATP + Pyruvate (rxn41481, EC 2.7.9.2)
- Phosphate + Phosphoenolpyruvate + H+ => PPi + Pyruvate (rxn41564)
- O2 + L-Lactate => Pyruvate + H2O2 (rxn41759, EC 1.1.3.2)
- Phosphoenolpyruvate + Protein-Histidines <=> Pyruvate + H+ + PTSH-PHOSPHORYLATED (rxn41956, EC 2.7.3.9)
- 2 H2O + 3-benzyl-3,6 -bis(cysteinyl)- 6-(hydroxymethyl)-DKP => 2 NH3 + 2 Pyruvate + H+ + 3-benzyl-3,6 -disulfanyl- 6-(hydroxymethyl)-DKP (rxn41968)
- PPi + AMP + H+ => ATP + Phosphate + Pyruvate (rxn42170, EC 2.7.9.1)
- H2O + 3-sulfanylhexan-1-ol-[Cys] conjugate <=> NH3 + Pyruvate + 3-sulfanylhexan-1-ol (rxn42346)
- 2-chloro-2-hydroxypropanoate => Pyruvate + H+ + Cl- (rxn42373)
- H+ + dGDP => Pyruvate + dGTP (rxn42657)
- N-Acetyl-beta-neuraminate <=> Pyruvate + N-acetyl-beta-D-mannosamine (rxn42933, EC 4.1.3.3)
- Oxaloacetate [inside] + H+ [inside] + 2 Na+ [inside] <=> CO2 [inside] + Pyruvate [inside] + 2 Na+ [outside] (rxn43341, EC 7.2.4.2)
- H2O + S-benzyl-L-cysteine <=> NH3 + Pyruvate + (mercaptomethyl)benzene (rxn43643)
- H2O + 4-methyl-4-sulfanylpentan-2-ol-[Cys] conjugate <=> NH3 + Pyruvate + 4-methyl-4-sulfanylpentan-2-ol (rxn43722)
- H2O + S-(4-hydroxy-1-methylpentanyl)-L-cysteine <=> NH3 + Pyruvate + 3-mercapto-3-methyl-1-butanol (rxn43955)
- H2O + S-(6-hydroxy-4-methylhexan-4-yl)-L-cysteine <=> NH3 + Pyruvate + 3-methyl-3-sulfanylhexan-1-ol (rxn44107)
- L-Alanine + 5-ketooctanal <=> Pyruvate + 5-aminooctanal (rxn44473)
- L-Alanine + isobutanal <=> Pyruvate + Isobutylamine (rxn44533)
- Mercaptopyruvate + L-Cysteine-Desulfurases <=> Pyruvate + C15812 (rxn44822)
- H2O + S-(4-hydroxy-3-methylbutan-2-yl)-L-cysteine <=> NH3 + Pyruvate + 2-methyl-3-sulfanylbutan-1-ol (rxn45033)
- H2O + NADP + N-(R-1-carboxyethyl)-S-methyl-S-methionine <=> NADPH + Pyruvate + H+ + S-Methyl-L-methionine (rxn45067)
- L-Alanine => Pyruvate + L-Histidine (rxn45106, EC 2.6.1.58)
- L-alanin-3-yl L-histidin-5-yl S-oxide => H2O + Pyruvate + mercaptohistidine (rxn45150)
- L-Alanine => Pyruvate + L-Tyrosine (rxn45449)
- H2O + Djenkolate <=> NH3 + Pyruvate + S-(mercaptomethyl)-L-cysteine (rxn45781)
- D-Lactate + Ubiquinones <=> Pyruvate + Ubiquinols (rxn45887, EC 1.1.5.12)
- H2O + NADP + yersinopine <=> NADPH + Pyruvate + 2 H+ + (2S)-2-amino-4-{[(1S)-1-carboxy-2-(1H-imidazol-4-yl)ethyl]amino}butanoate (rxn45923)
- H2O + S-fenclorimyl-L-cysteine <=> NH3 + Pyruvate + H+ + 6-chloro-2-phenyl-4-sulfanylpyrimidine (rxn46318)
- H2O + 4-methyl-4-sulfanylpentan-2-one-[Cys] conjugate <=> NH3 + Pyruvate + 4-MMP (rxn46639)
- H2O + ground state (2E,5E)-6-(3,4-dihydroxyphenyl)-2-hydroxy-4-oxohexa-2,5-dienoate => Pyruvate + H+ + Caffeate (rxn46843)
- H2O + NADP + (2S)-4-{[(1R)-1-carboxy-2-(1H-imidazol-4-yl)ethyl]amino}-2-[(1-carboxyethyl)amino]butanoate <=> NADPH + Pyruvate + 2 H+ + (2S)-2-amino-4-{[(1R)-1-carboxy-2-(1H-imidazol-4-yl)ethyl]amino}butanoate (rxn47058, EC 1.5.1.q)
- L-Alanine + 2-furaldehyde phosphate <=> Pyruvate + 2-methylamine-furan phosphate (rxn47122, EC 2.6.1.108)
- ADP + H+ => ATP + Pyruvate (rxn47178)
- 2 NAD + Lactate + 2 Reduced-ferredoxins <=> 2 NADH + Pyruvate + 2 Oxidized-ferredoxins (rxn47229, EC 1.3.1.110)
- H2O + (2E)-2-methyl-4,6-dioxohept-2-enedioate => Pyruvate + H+ + Citraconate (rxn47240)
- H2O + O2 + 2-Oxopropanal => Pyruvate + H2O2 + H+ (rxn47270)
- H+ + dADP => Pyruvate + dATP (rxn47326)
- H2O + (2E)-3-methyl-4,6-dioxohept-2-enedioate => Pyruvate + H+ + Citraconate (rxn47552)
- H2O + 3-sulfanylpentan-1-ol-[Cys] conjugate <=> NH3 + Pyruvate + 3-sulfanylpentan-1-ol (rxn47807)
- Mercaptopyruvate + Red-Thioredoxin <=> Pyruvate + H+ + H2S + Ox-Thioredoxin (rxn47974, EC 2.8.1.2)
- L-Lactate + ETR-Quinones <=> Pyruvate + ETR-Quinols (rxn47983)
- L-Alanine => Pyruvate + L-Phenylalanine (rxn48224)
- H2O + O2 + 3,5-dihydroxy-1,4-naphthoquinol => Pyruvate + 2 H+ + 2,3-Dihydroxybenzoate (rxn48538)
- Acetone + 2-(hydroxyimino)propanoate <=> Pyruvate + Acetoxime (rxn48695)
- D-Lactate + 2 Fe(III)-[cytochrome c] <=> Pyruvate + 2 H+ + 2 Fe(II)-[cytochrome c] (rxn48839)
- D-Lactate + Sulfur-Acceptors <=> Pyruvate + 2 H+ + Donor-H2 (rxn48954)
- D-Lactate + 2 Fe(III)-[cytochrome c553] <=> Pyruvate + 2 H+ + 2 Fe(II)-[cytochrome c553] (rxn49066)
- H2O + S-Alkyl-L-cysteine <=> NH3 + Pyruvate + Thiol (rxn49188)
- H2O + a 3-acylpyruvate <=> Pyruvate + a carboxylate (rxn49246)
- L-Lactate + 2 Fe(III)-[cytochrome c] <=> Pyruvate + 2 H+ + 2 Fe(II)-[cytochrome c] (rxn49316)
- L-Alanine + a 2-oxocarboxylate <=> Pyruvate + L-Amino acid (rxn49319)
- Mercaptopyruvate + thioredoxin-dithiol <=> Pyruvate + H+ + H2S + trdox (rxn49427)
- aceneuramate <=> Pyruvate + N-acetyl-D-mannosamine (rxn49535)
- Phosphoenolpyruvate + L-histidyl-[protein] <=> Pyruvate + N(pros)-phospho-L-histidyl-[protein] (rxn49576)
- H2O + D-Alanine + a ubiquinone <=> NH3 + Pyruvate + a ubiquinol (rxn49926)
- 2 H+ + Donor-H2 + S-(hercyn-2-yl)-L-cysteine S-oxide <=> NH3 + Pyruvate + Ergothioneine + Sulfur-Acceptors (rxn51582)
- L-Lactate + Sulfur-Acceptors <=> Pyruvate + 2 H+ + Donor-H2 (rxn52159)
- 2 NAD + Lactate + 2 reduced [2Fe-2S]-[ferredoxin] <=> 2 NADH + Pyruvate + 2 oxidized [2Fe-2S]-[ferredoxin] (rxn52378)
- D-Lactate + a_quinone <=> Pyruvate + a quinol (rxn53156)
- H2O + H+ + 3-amino-D-alanine <=> 2 NH3 + Pyruvate (rxn53311)
- 2-amino-2-deoxyisochorismic acid => Pyruvate + H+ + Anthranilate (rxn53945)
- H2O + D-Alanine + Sulfur-Acceptors <=> NH3 + Pyruvate + 2 H+ + Donor-H2 (rxn53996)
- Mercaptopyruvate + L-cysteinyl-[protein] <=> Pyruvate + S-sulfanyl-L-cysteinyl-[protein] (rxn54070)
- 3-hydroxybutane-1,2,3-tricarboxylate <=> Pyruvate + Succinate (rxn54300)
- NADP + D-Lactate <=> NADPH + Pyruvate + H+ (rxn55368)
- L-Alanine + Vanillin <=> Pyruvate + Vanillylamine (rxn55540)
- H2O + leinamycin biosynthesis intermediate 4 <=> NH3 + Pyruvate + leinamycin biosynthesis intermediate 5 (rxn57479)
- 2 NAD + D-Lactate + 2 Reduced-ferredoxins <=> 2 NADH + Pyruvate + 2 Oxidized-ferredoxins (rxn57657)
- H2O [inside] + D-Alanine [inside] + ETR-Quinones [outside] <=> NH3 [inside] + Pyruvate [inside] + ETR-Quinols [outside] (rxn58535)
- D-Lactate [inside] + ETR-Quinones [outside] <=> Pyruvate [inside] + ETR-Quinols [outside] (rxn58561)
- D-Lactate [inside] + Ubiquinones [outside] <=> Pyruvate [inside] + Ubiquinols [outside] (rxn58645)
- L-Lactate [inside] + ETR-Quinones [outside] <=> Pyruvate [inside] + ETR-Quinols [outside] (rxn58669)
- L-Lactate [inside] + MK-9 [outside] <=> Pyruvate [inside] + MKH2-9 [outside] (rxn58861)
- CO2 [inside] + Acetate [inside] + 2 H+ [inside] + 2 e- [outside] <=> H2O [inside] + Pyruvate [inside] (rxn59183)
- L-Alanine + hydrogen acetylphosphonate => Pyruvate + [(S)-1-aminoethyl]phosphonate (rxn59829)
- aceneuramate <=> Pyruvate + N-Acetyl-D-mannosamine (rxn60077)
- PPi + (pyruvoyl)adenylate => ATP + Pyruvate + H+ (rxn60097)
- aldehydo-N-glycolylneuraminate <=> Pyruvate + N-glycolyl-D-mannosamine (rxn60508)
Consumed in:
- 2 Pyruvate + H+ => CO2 + ALCTT (rxn00003, EC 2.2.1.6)
- H2O + ATP + Pyruvate <=> Phosphate + AMP + Phosphoenolpyruvate + 2 H+ (rxn00147, EC 2.7.9.2)
- ATP + Pyruvate <=> ADP + Phosphoenolpyruvate + H+ (rxn00148, EC 2.7.1.40)
- ATP + Phosphate + Pyruvate <=> PPi + AMP + Phosphoenolpyruvate + H+ (rxn00151, EC 2.7.9.1)
- O2 + Phosphate + Pyruvate + H+ => CO2 + H2O2 + Acetylphosphate (rxn00152, EC 1.2.3.3)
- NAD + CoA + Pyruvate <=> NADH + CO2 + Acetyl-CoA (rxn00154, EC 1.2.1.-, 1.2.1.M10)
- NADP + CoA + Pyruvate <=> NADPH + CO2 + Acetyl-CoA (rxn00155, EC 1.2.1.51)
- O2 + CoA + Pyruvate + H+ => CO2 + Acetyl-CoA + H2O2 (rxn00156, EC 1.2.3.6)
- Pyruvate + H+ => CO2 + Acetaldehyde (rxn00168, EC 4.1.1.1)
- ATP + Pyruvate + H2CO3 <=> ADP + Phosphate + Oxaloacetate + H+ (rxn00250, EC 6.4.1.1)
- Pyruvate + Malonyl-CoA <=> Acetyl-CoA + Oxaloacetate (rxn00258, EC 2.1.3.1)
- Pyruvate + GTP <=> GDP + Phosphoenolpyruvate + H+ (rxn00304, EC 2.7.1.40)
- Pyruvate + L-Lysine <=> L-Alanine + Allysine (rxn00315, EC 2.6.1.71)
- Pyruvate + CTP <=> Phosphoenolpyruvate + H+ + CDP (rxn00411, EC 2.7.1.40)
- Pyruvate + L-Glutamine <=> L-Alanine + 2-Oxoglutaramate (rxn00415, EC 2.6.1.15)
- Pyruvate + L-Serine <=> L-Alanine + Hydroxypyruvate (rxn00422, EC 2.6.1.51)
- Pyruvate + UTP <=> UDP + Phosphoenolpyruvate + H+ (rxn00460, EC 2.7.1.40)
- Pyruvate + L-Phenylalanine <=> L-Alanine + Phenylpyruvate (rxn00491, EC 2.6.1.58)
- Pyruvate + ITP <=> Phosphoenolpyruvate + H+ + IDP (rxn00517, EC 2.7.1.40)
- Pyruvate + Acetaldehyde <=> 4-Hydroxy-2-oxovalerate (rxn00540, EC 4.1.3.39)
- Pyruvate + D-methylmalonyl-CoA <=> Oxaloacetate + Propionyl-CoA (rxn00678, EC 2.1.3.1)
- NH3 + Pyruvate + H+ <=> H2O + 3-Chloro-L-alanine (rxn00760)
- Pyruvate + dATP <=> Phosphoenolpyruvate + H+ + dADP (rxn00840, EC 2.7.1.40)
- Pyruvate + Pyridoxamine phosphate <=> Pyridoxal phosphate + D-Alanine (rxn00848, EC 2.6.1.54)
- Pyruvate + L-Valine <=> L-Alanine + 3-Methyl-2-oxobutanoate (rxn00904, EC 2.6.1.66)
- Pyruvate + 4-Oxobutanoate <=> 2,4-Dihydroxyhept-2-enedioate (rxn01203, EC 4.1.2.-)
- Pyruvate + H+ + Lipoamide <=> CO2 + S-Acetyldihydrolipoamide (rxn01242, EC 1.2.4.1)
- Pyruvate + PM <=> L-Alanine + Pyridoxal (rxn01253, EC 2.6.1.30)
- Pyruvate + dGTP <=> Phosphoenolpyruvate + H+ + dGDP (rxn01354, EC 2.7.1.40)
- NH3 + Pyruvate + H+ + H2S => H2O + D-Cysteine (rxn01365, EC 4.4.1.15)
- Pyruvate + D-3-Amino-isobutanoate <=> L-Alanine + 3-Oxo-2-methylpropanoate (rxn01482, EC 2.6.1.40)
- Pyruvate + 5-Aminolevulinate <=> L-Alanine + 4,5-Dioxopentanoate (rxn01628, EC 2.6.1.43)
- Pyruvate + L-Aspartate4-semialdehyde => 2 H2O + H+ + Dihydrodipicolinate (rxn01644, EC 4.2.1.52)
- Pyruvate + L-2,4-Diaminobutyrate <=> L-Alanine + L-Aspartate4-semialdehyde (rxn01645, EC 2.6.1.46)
- Pyruvate + NTP <=> Phosphoenolpyruvate + H+ + NDP (rxn01667, EC 2.7.1.40)
- Pyruvate + Aminomalonate <=> L-Alanine + Oxomalonate (rxn02127, EC 2.6.1.47)
- Pyruvate + D-Methionine <=> L-Alanine + 4-methylthio 2-oxobutyrate (rxn02153, EC 2.6.1.41)
- Pyruvate + H2S2O3 => Sulfite + Mercaptopyruvate (rxn02229, EC 2.8.1.2)
- H2O + Pyruvate + Ferricytochrome b1 <=> CO2 + Acetate + 2 H+ + Ferrocytochrome b1 (rxn02253, EC 1.2.5.1)
- Pyruvate + Tartronate semialdehyde <=> 2-Dehydro-3-deoxy-D-glucarate (rxn02346, EC 4.1.2.20)
- Pyruvate + 1D-1-Guanidino-3-amino-1,3-dideoxy-scyllo-inositol <=> L-Alanine + 1D-1-Guanidino-1-deoxy-3-dehydro-scyllo-inositol (rxn02502, EC 2.6.1.56)
- Pyruvate + Ciliatine <=> L-Alanine + Phosphonoacetaldehyde (rxn02900, EC 2.6.1.37)
- Pyruvate + Salicylaldehyde <=> H2O + trans-O-Hydroxybenzylidenepyruvate (rxn03484, EC 4.1.2.45, 4.2.1.-)
- Pyruvate + Propanal <=> 4-Hydroxy-2-oxohexanoate (rxn03610, EC 4.1.3.-, 4.1.3.39)
- Pyruvate + H+ + 2-Formyl-1-indanone => H2O + 2-Hydroxy-4-(1-oxo-1,3-dihydro-2H-inden-2-ylidene)-but-2-enoic acid (rxn03827)
- Pyruvate + H+ + Glyceraldehyde3-phosphate <=> CO2 + 1-deoxy-D-xylulose5-phosphate (rxn03909, EC 2.2.1.7)
- Pyruvate + Taurine <=> L-Alanine + Sulfoacetaldehyde (rxn03924, EC 2.6.1.77)
- H2O + Pyruvate + Acetyl-CoA => CoA + H+ + D-Citramalate (rxn05109, EC 2.3.1.182)
- NH3 + Pyruvate + H+ + Cl- <=> H2O + 3-Chloro-L-alanine (rxn05923, EC 4.5.1.2)
- Pyruvate + D-Amino acid <=> D-Alanine + 2-Oxo acid (rxn05982, EC 2.6.1.21)
- Pyruvate + H+ + 2,2-Dialkylglycine <=> CO2 + L-Alanine + Dialkyl ketone (rxn06509, EC 4.1.1.64)
- Pyruvate + H+ + 2-Oxobutyrate => CO2 + 2-Aceto-2-hydroxybutanoate (rxn08043, EC 2.2.1.6)
- H2O + Pyruvate + Ubiquinone-8 => CO2 + Acetate + Ubiquinol-8 (rxn09167, EC 1.2.2.2, 1.2.5.1)
- CoA + Pyruvate + 2 ferredoxin (oxidized) 2[4Fe-4S] <=> CO2 + Acetyl-CoA + H+ + 2 ferredoxin (reduced) 2[4Fe-4S] (rxn10588)
- H2O + 1.5 O2 + Phosphate + Pyruvate + H+ <=> CO2 + 2 H2O2 + Acetylphosphate (rxn10878)
- CoA + Pyruvate + FMN + H+ <=> CO2 + Acetyl-CoA + FMNH2 (rxn10951, EC 1.2.7.1)
- Pyruvate + L-Glutamate <=> 2-Oxoglutarate + D-Alanine (rxn11174)
- H2O + O2 + Phosphate + Pyruvate <=> CO2 + H2O2 + Acetylphosphate (rxn11175)
- NADPH + Pyruvate + L-Lysine <=> H2O + NADP + N6-(L-1-carboxyethyl)-L-lysine (rxn11218)
- H2O + ATP + CO2 + Pyruvate <=> ADP + Phosphate + Oxaloacetate + 2 H+ (rxn11274)
- Pyruvate + Anthranilate => NH3 + Chorismate (rxn11283)
- Pyruvate + H+ + Glycolate <=> H2O + 5-Hydroxy-2,4-dioxopentanoate (rxn11554)
- Pyruvate + L-Arginine <=> L-Alanine + 2-Oxo-5-guanidinopentanoate (rxn11731, EC 2.6.1.84)
- Pyruvate + Isoniazid => H2O + Isoniazid pyruvate (rxn11781)
- H2O + Pyruvate + Q <=> CO2 + Acetate + QH2 (rxn12210)
- Pyruvate + FADH2 => FAD + D-Lactate (rxn12293)
- Pyruvate + L-Arginine <=> L-Alanine + 2-Oxoarginine (rxn12670)
- Pyruvate + D-Lysine <=> D-Alanine + 2-Oxo-6-aminocaproate (rxn12744)
- Pyruvate + H+ + 2-Oxobutyrate <=> CO2 + acetohydroxybutyrate (rxn13006)
- H2O + Pyruvate + H+ + Glyceraldehyde3-phosphate => Phosphate + CO2 + 1-Deoxy-D-xylulose (rxn13147)
- Pyruvate + H+ + Acetaldehyde <=> CO2 + ACTN (rxn13394)
- H2O + Pyruvate + Q <=> CO2 + Acetate + Ubiquinol-8 (rxn13891)
- Pyruvate + Putrescine <=> L-Alanine + 4-Aminobutanal (rxn14077, EC 2.6.1.-, 2.6.1.113)
- 2 Pyruvate + H+ => CO2 + (S)-2-Acetolactate (rxn15021, EC 2.2.1.6, 4.1.3.18)
- Pyruvate + D-3-Amino-isobutanoate <=> L-Alanine + (S)-Methylmalonate semialdehyde (rxn15297, EC 2.6.1.40)
- 4 Pyruvate + 3 Cadaverine => 3 H2O + 4 L-Alanine + H+ + 17-Oxosparteine (rxn15918)
- Pyruvate + L-Tyrosine <=> L-Alanine + p-hydroxyphenylpyruvate (rxn16114, EC 2.6.1.58)
- CoA + Pyruvate + Oxidized-flavodoxins <=> CO2 + Acetyl-CoA + H+ + Reduced-flavodoxins (rxn20639, EC 1.2.7.1, 1.2.99.-)
- CoA + Pyruvate + Oxidized-ferredoxins <=> CO2 + Acetyl-CoA + H+ + Reduced-ferredoxins (rxn20651, EC 1.2.7.1)
- Pyruvate + Formaldehyde + H+ => CO2 + Acetol (rxn20837)
- Pyruvate + L-Tryptophan <=> L-Alanine + Indolepyruvate (rxn20881, EC 2.6.1.-, 2.6.1.99)
- H2O + Pyruvate + Ubiquinones <=> CO2 + Acetate + Ubiquinols (rxn21874, EC 1.2.5.1)
- Pyruvate + Aminopentol <=> L-Alanine + (3S,5R,10S,12R,14R,15S,16S)-3,5,10,14,15-pentahydroxy-12,16-dimethylicosan-2-one (rxn22728)
- Pyruvate + Hydroxylamine => H2O + pyruvic oxime (rxn23853)
- Pyruvate + GABA <=> L-Alanine + 4-Oxobutanoate (rxn24212, EC 2.6.1.-, 2.6.1.19)
- Pyruvate + L-Histidine <=> L-Alanine + Imidazole pyruvate (rxn24313, EC 2.6.1.58)
- 4 Pyruvate + 3 Cadaverine => 3 H2O + 4 L-Alanine + H+ + Aphylline (rxn25073)
- Pyruvate + H+ + Pyruvate-dehydrogenase-lipoate <=> CO2 + Pyruvate-dehydrogenase-acetylDHlipoyl (rxn25979, EC 1.2.4.1)
- Pyruvate + 2 H+ + 2 e- <=> D-Lactate (rxn26266)
- Pyruvate + 2 H+ + 2 e- <=> L-Lactate (rxn26299)
- NH3 + Pyruvate + 2 H+ + 2 e- <=> H2O + D-Alanine (rxn26443)
- H2O + Pyruvate + Ubiquinone-8 <=> CO2 + Acetate + ubiquinol(8) (rxn28122, EC 1.2.2.2)
- Pyruvate + H2 + 5-aminooctanal => L-Alanine + 2 H+ + 5-ketooctanal (rxn28410)
- Pyruvate + EG11088-MONOMER <=> MONOMER-59 (rxn28638)
- Pyruvate + PD04099 <=> CPLX0-7605 (rxn28679)
- CoA + Pyruvate + H+ + flavodoxin (oxidized) <=> CO2 + Acetyl-CoA + flavodoxin (reduced) (rxn30514)
- NAD [inside] + CoA [inside] + Pyruvate [outside] <=> NADH [inside] + CO2 [outside] + Acetyl-CoA [inside] (rxn30753)
- Pyruvate + CO => 2 H+ + enol-Oxaloacetate (rxn31390)
- ATP + Phosphate + Pyruvate => ADP + PPi + Phosphoenolpyruvate (rxn33871, EC 2.7.9.1)
- 2 Pyruvate <=> CO2 + Chlroroplastic 2-Acetolactate (rxn33933, EC 4.1.3.18)
- Pyruvate + Valine <=> 3-Methyl-2-oxobutanoate + Alanine (rxn33939, EC 2.6.1.66)
- Pyruvate + L-Glutamate <=> 2-Oxoglutarate + Alanine (rxn33940, EC 2.6.1.2)
- Pyruvate + Asparatate Semialdehyde <=> 2 H2O + Dihydrodipicolinate (rxn33984, EC 4.2.1.52)
- H2O + Pyruvate + Ubiquinone-9 => CO2 + Acetate + ubiquinol(9) (rxn37076, EC 1.2.5.1)
- H2O + Pyruvate + Ubidecarenone => CO2 + Acetate + ubiquinol(10) (rxn37077, EC 1.2.5.1)
- Pyruvate + L-Methionine <=> L-Alanine + 4-methylthio 2-oxobutyrate (rxn37695, EC 2.6.1.88)
- Pyruvate + L-Threonine => H2O + H+ + N-Acetyl-L-glutamate (rxn38866, EC 3.5.1.14)
- Pyruvate + 2 H+ + 2,3-Dimethyl-5-phytylquinol => L-Lactate + beta-Tocopherol (rxn38891)
- Pyruvate + 2 H+ + 2-Methyl-6-phytylquinol => L-Lactate + delta-Tocopherol (rxn38895)
- Pyruvate + 2 H+ + 2,3-Dimethyl-5-phytylquinol => L-Lactate + gamma-Tocopherol (rxn38896)
- Pyruvate + Ornithine <=> L-Alanine + L-Glutamate5-semialdehyde (rxn38907, EC 2.6.1.13)
- Pyruvate + H+ + Enzyme N6-(lipoyl)lysine <=> CO2 + [Dihydrolipoyllysine-residue acetyltransferase] S-acetyldihydrolipoyllysine (rxn39306)
- Pyruvate + L-Aspartate4-semialdehyde => H2O + H+ + (2S,4S)-4-Hydroxy-2,3,4,5-tetrahydrodipicolinate (rxn40037, EC 4.3.3.7)
- S-Adenosyl-L-methionine + Pyruvate + rRNA containing N1-methylguanine <=> H2O + CO2 + L-Methionine + 5'-Deoxyadenosine + 4-Demethylwyosine in tRNA(Phe) (rxn40321, EC 4.1.3.44)
- Pyruvate + H+ + Chalcone => CO2 + (R)-1,3-diphenyl-pentane-1,4-dione (rxn40519, EC 2.2.1.12)
- Pyruvate + (R)-2-Hydroxyglutarate <=> 2-Oxoglutarate + D-Lactate (rxn41213, EC 1.1.99.40)
- Pyruvate + (2E,5S,6E,8E,10E)-1-aminododeca-2,6,8,10-tetraen-5-ol <=> L-Alanine + (2E,5S,6E,8E,10E)-5-hydroxydodeca-2,6,8,10-tetraenal (rxn41585, EC 2.6.1.ae)
- H2O + Pyruvate + Ubiquinone-6 => CO2 + Acetate + Ubiquinol-6 (rxn42055, EC 1.2.5.1)
- Pyruvate + H+ + Unsaturated-carbonyl-compounds <=> CO2 + n-Acetyl-n-2-keto-compounds (rxn42082)
- Pyruvate + Hypotaurine <=> L-Alanine + 2-sulfinoacetaldehyde (rxn42436, EC 2.6.1.77)
- Pyruvate + H+ + (E)-3-(2-hydroxyphenyl)-1-phenylprop-2-en-1-one => CO2 + 3-(2-hydroxyphenyl)-1-phenylpentane-1,4-dione (rxn42825)
- Pyruvate + H+ + (E)-4-phenylbut-3-en-2-one => CO2 + (R)-phenylhexane-2,5-dione (rxn42848)
- Pyruvate + H+ + (E)-oct-2-enal => CO2 + (S)-3-acetyloctanal (rxn42928)
- Pyruvate + Octylamine <=> L-Alanine + 1-Octanal (rxn43439)
- Pyruvate + H+ + E-2-keto-alk-3-ene <=> CO2 + 4-Acetyl-2-keto-compounds (rxn44410)
- NH3 + Pyruvate => H2O + 2-iminopropanoate (rxn44493)
- S-Adenosyl-L-methionine + Pyruvate + tRNA containing N1-methylguanine <=> H2O + CO2 + L-Methionine + 5'-Deoxyadenosine + tRNAPhe-Containing-4-demethylwyosine-37 (rxn44895, EC 4.1.3.44)
- Pyruvate + H+ + (E)-dec-3-en-2-one => CO2 + (S)-3-hexanylhexane-2,5-dione (rxn45133)
- CoA + Pyruvate + 2 Oxidized-ferredoxins <=> CO2 + Acetyl-CoA + H+ + 2 Reduced-ferredoxins (rxn45876)
- NH3 + Pyruvate + 2-(hydroxysulfanyl)hercynine => H2O + H+ + S-(hercyn-2-yl)-L-cysteine S-oxide (rxn45907)
- Pyruvate + L-Tryptophan => L-Alanine (rxn46162, EC 2.6.1.99)
- Pyruvate + L-Homophenylalanine <=> L-Alanine + 2-Oxo-4-phenylbutyric acid (rxn47411)
- Pyruvate + H+ + (E)-non-3-en-2-one => CO2 + (S)-3-pentanylhexane-2,5-dione (rxn47470)
- Pyruvate + H+ + Alk-2-enals <=> CO2 + CPD-16987 (rxn47936)
- Pyruvate + FADH2 => FAD + L-Lactate (rxn48580)
- CoA + Pyruvate + 2 oxidized [2Fe-2S]-[ferredoxin] <=> CO2 + Acetyl-CoA + H+ + 2 reduced [2Fe-2S]-[ferredoxin] (rxn48781)
- Pyruvate + H+ + 2,2-dialkylglycine <=> CO2 + L-Alanine + Ketone (rxn49030)
- Pyruvate + H+ + (R)-N(6)-lipoyl-L-lysyl-[dihydrolipoyllysine-residue acetyltransferase] <=> CO2 + (R)-N(6)-(S(8)-acetyldihydrolipoyl)-L-lysyl-[dihydrolipoyllysine-residue acetyltransferase] (rxn49262)
- H2O + Pyruvate + a ubiquinone <=> CO2 + Acetate + a ubiquinol (rxn49790)
- S-Adenosyl-L-methionine + Pyruvate + N(1)-methylguanosine(37) in tRNA(Phe) <=> H2O + CO2 + L-Methionine + 5'-Deoxyadenosine + 4-demethylwyosine(37) in tRNA(Phe) (rxn50496)
- NH3 + Pyruvate + selenoneine => H2O + hercynylselenocysteine (rxn51584)
- Pyruvate + N(tele)-phospho-L-histidyl/L-threonyl-[pyruvate, phosphate dikinase] <=> Phosphoenolpyruvate + L-histidyl/L-threonyl-[pyruvate, phosphate dikinase] (rxn51774)
- CoA + Pyruvate + 2 H+ + Oxidized flavodoxin <=> CO2 + Acetyl-CoA + Reduced flavodoxin (rxn51862)
- Pyruvate + D-beta-Phenylalanine <=> L-Alanine + Benzoyl acetate (rxn52445)
- Pyruvate + Deoxynucleoside triphosphate <=> Phosphoenolpyruvate + H+ + 2'-Deoxyribonucleoside diphosphate (rxn54189)
- Pyruvate + dCTP <=> Phosphoenolpyruvate + H+ + dCDP (rxn54190)
- Pyruvate + Benzylamine <=> L-Alanine + Benzaldehyde (rxn55645)
- Pyruvate + (1S)-1-phenylethanamine <=> L-Alanine + Acetophenone (rxn55647)
- Pyruvate + Phenethylamine <=> L-Alanine + alpha-Tolualdehyde (rxn55648)
- Pyruvate + 3-phenylpropylamine <=> L-Alanine + 3-phenylpropanal (rxn55652)
- Pyruvate + 1-phenylpropylamine <=> L-Alanine + 1-phenylpropan-1-one (rxn55653)
- Pyruvate + 3-aminobutanoic acid <=> L-Alanine + Acetoacetate (rxn55654)
- Pyruvate + 3-Hydroxykynurenine => H2O + L-Alanine + Xanthurenate (rxn55975)
- Pyruvate + 3-Hydroxykynurenine <=> L-Alanine + 4-(2-Amino-3-hydroxyphenyl)-2,4-dioxobutanoate (rxn55976)
- Pyruvate + L-Kynurenine => H2O + L-Alanine + Kynurenate (rxn55977)
- Pyruvate + L-Kynurenine <=> L-Alanine + 4-(2-Aminophenyl)-2,4-dioxobutanoate (rxn55978)
- Pyruvate + L-Asparagine <=> L-Alanine + 2-Oxosuccinamate (rxn56517)
- ATP + NADPH + Pyruvate + H+ + a holo-[pyruvoyl-carrier protein] <=> NADP + PPi + AMP + an S-lactoyl-[pyruvoyl-carrier protein] (rxn58345)
- ATP + Pyruvate + an [AntC non-ribosomal peptide synthase] <=> PPi + AMP + pyruvoyl-[AntC non-ribosomal peptide synthase] (rxn58352)
- H2O [inside] + Pyruvate [inside] + Ubiquinones [outside] <=> CO2 [inside] + Acetate [inside] + Ubiquinols [outside] (rxn58580)
- H2O [inside] + Pyruvate [inside] + Ubiquinone-6 [outside] => CO2 [inside] + Acetate [inside] + Ubiquinol-6 [outside] (rxn58756)
- Pyruvate [inside] + 2 H+ [inside] + 2 e- [outside] <=> L-Lactate [inside] (rxn59162)
- NH3 [inside] + Pyruvate [inside] + 2 H+ [inside] + 2 e- [outside] <=> H2O [inside] + D-Alanine [inside] (rxn59180)
- Pyruvate [inside] + 2 H+ [inside] + 2 e- [outside] <=> D-Lactate [inside] (rxn59237)
- Pyruvate + H+ + 2-Aminoisobutyric acid => CO2 + L-Alanine + Acetone (rxn60210)